Phosphatidylinositols
Cavia porcellus, Comparative Toxicogenomics Database, MeSH D010716

Effects on cell and tissue processes:
- [Sarin results in decreased phospholipid homeostasis] which affects the abundance of Phosphatidylinositols, in Hippocampus (PMID 33253782)
